Text mining of the figure suggests these Homo sapiens genes: KRAS, ARID2, ELK1, FBXW7, ARID4A, ARID1A, ARID1B, PIK3CA, MTOR, AURKA, PLK1, APC

Caption: The mechanism by which the ARID1A variation contributes to the pathogenesis of CRCs. ARID1A, a subunit of the chromatin remodeling protein SWI/SNF, is considered to be associated with the tumorigenesis and the progression of CRCs. The process is initiated by the mutation of multiple genes (i.e., TP53, ARID domain-containing gene family, APC, FBXW7, PIK3CA, PD-L1, and KRAS), the dysregulation of several signaling pathways (i.e., PI3K/Akt signaling, MEK/ERK pathway, WNT pathway, AURKA-mediated signaling, and DNA repair pathways), chromatin remodeling, mismatch repair deficiency, and DNA hypermethylation, leading to the cell cycle arrest, proliferation, and survival of the CRC cells. ARID1A AT-rich interaction domain 1A, APC adenomatous polyposis coli, FBXW7 F-Box and WD repeat domain containing 7, PIK3CA phosphatidylinositol-4,5-bisphosphate 3-kinase catalytic subunit α, SWI/SNF SWItch/Sucrose non-fermenting, PD-L1 programmed death ligand 1, KRAS Kirsten rat sarcoma viral oncogene homolog, AURKA aurora kinase A
Paper: Roles of ARID1A variations in colorectal cancer: a collaborative review. Shankun Zhao, et al. Mol Med. 2022;28:42. PMC9009033, F3
Pathway figure: ARID1A variations in colorectal cancer: a collaborative review
